Reaction: UDP + Gal-GlcNAc-Gal globoside = UDP-alpha-D-galactose + GlcNAc-Gal globoside
Not balanced or not checked.
Compounds:
- UDP (MNXM1102128; chebi:58223), C9H11N2O12P2, charge -3, SMILES O=C1C=CN([C@@H]2O[C@H](COP(=O)([O-])OP(=O)([O-])[O-])[C@@H](O)[C@H]2O)C(=O)N1
- Gal-GlcNAc-Gal globoside (MNXM163391; biggM:galacglcgalgbside_cho)
- UDP-alpha-D-galactose (MNXM1104754; chebi:66914), C15H22N2O17P2, charge -2, SMILES O=C1C=CN([C@@H]2O[C@H](COP(=O)([O-])OP(=O)([O-])O[C@H]3O[C@H](CO)[C@H](O)[C@H](O)[C@H]3O)[C@@H](O)[C@H]2O)C(=O)N1
- GlcNAc-Gal globoside (MNXM164802; biggM:acglcgalgbside_cho)

The same reaction in each source database:
- BiGG: H+ + UDP C9H11N2O12P2 + Gal-GlcNAc-Gal globoside = UDPgalactose + GlcNAc-Gal globoside

Names: UDP-GlcNAc:betaGal beta-1,3-N-acetylglucosaminyltransferase 3, Golgi apparatus

Source identifiers: BiGG B3GNT35g_cho
MetaNetX MNXR96191
